EC 1.8.99.2: adenylyl-sulfate reductase (BRENDA) (part 1 of 4)
Reaction: AMP + sulfite + acceptor = adenylyl sulfate + reduced acceptor
Class: Oxidoreductases > Acting on a sulfur group of donors > With unknown physiological acceptors
Synonyms: 5'-adenylyl sulfate reductase, 5'-adenylylsulfate reductase, 5-adenylylsulfate reductase, AcAPR1, adenosine 5'-phosphosulfate reductase, adenosine phosphosulfate reductase, adenosine-5'-phosphosulfate reductase, adenylyl sulfate reductase, adenylylsulfate reductase, adenylylsulphate reductase, AdoPSO4 reductase, AMP,sulfite:flavin oxidoreductase, APR, APR1, APR2, APR3, AprA, AprB, AprBA, APS reductase, APS-reductase, APSR, AR, ATAPR2, Dde_1110, dissimilatory APS reductase, dissimilatory APS reductases, EAPR, EiAPR, FAD, FeS-enzyme adenosine-5'-phosphosulfate reductase, LMAPR, reductase, adenylylsulfate
BRENDA pathways: sulfate reduction
KEGG pathways: Microbial metabolism in diverse environments; Sulfur metabolism
MetaCyc pathways: assimilatory sulfate reduction II; assimilatory sulfate reduction III; dissimilatory sulfate reduction I (to hydrogen sufide)); sulfite oxidation II; sulfite oxidation III

Protein:
- Acidithiobacillus thiooxidans, Desulfotomaculum nigrificans, Desulfovibrio desulfuricans, Desulfovibrio vulgaris, Escherichia coli, Thiobacillus denitrificans, Thiobacillus thioparus, Thiocapsa roseopersicina, Arabidopsis thaliana, Catharanthus roseus, Conticribra weissflogii, Dunaliella salina, Emiliania huxleyi, Heterocapsa triquetra, Isochrysis galbana, Tetraselmis sp., Thalassiosira oceanica, Ulva intestinalis, Lemna minor, Allochromatium vinosum, Desulfobulbus propionicus, Desulforamulus ruminis, Desulfosarcina variabilis, Desulfosporosinus orientis, Desulfovibrio multispirans, Maridesulfovibrio salexigens, Megalodesulfovibrio gigas, Streptomyces lividans, Thermodesulfobacterium thermophilum, Desulfobacter postgatei, Desulfococcus multivorans, Desulfovibrio vulgaris Marburg / DSM 2119, Allochromatium vinosum D, Desulfovibrio vulgaris Miyazaki, Chlorobium limicola, Desulfocurvibacter africanus, Desulfovibrio sp., Archaeoglobus fulgidus, Bacillus subtilis, Mycobacterium sp., Pseudomonas aeruginosa, Pseudomonas putida, Ralstonia pickettii, Rhizobium tropici, Desulfovibrio vulgaris Hildenborough, Sinorhizobium meliloti, Desulfomicrobium baculatum, Mycobacterium tuberculosis, Astragalus bisulcatus, Astragalus canadensis, Astragalus cicer, Astragalus crassicarpus, Astragalus crotalariae, Astragalus pectinatus, Astragalus racemosus, Astragalus tephrosioides, Allium cepa, Brassica oleracea, Caldivirga maquilingensis, Desulfobulbus sp., Desulfobulbus sp. MLMS-1, Desulforamulus reducens, Desulforamulus reducens MI-1, Desulfotalea psychrophila, Pyrobaculum aerophilum, Thermodesulfobacterium commune, Thermodesulfovibrio yellowstonii, Acidithiobacillus ferrooxidans, Pseudomonas aeruginosa DSM 22644, Desulfomicrobium orale, Desulfomicrobium orale Rod-9, Desulfomicrobium sp. TC4, Desulfotomaculum sp. TC3, Desulfovibrio desulfuricans DSM 642, Desulfovibrio piger, Desulfovibrio piger Vib-7, Desulfovibrio sp. 10, Desulfovibrio sp. TC2, Desulfovibrio vulgaris DSM 644 [Hatefi 1976, Setya 1996, Prior 1999, Gao 2000, Suter 2000, Odom 1991, Lampreia 1990, Taylor 1989, Kremer 1988, Stille 1984, Odom 1981, Badziong 1980, Schwenn 1979, Adachi 1977, Kobayashi 1975, Bramlett 1975, Kirchhoff 1974, Skyring 1973, Peck 1972, Trueper 1971, Fritz 2000, Sanchez 2001, Bick 2000, Kopriva 2001, Fritz 2002b]
- further papers [Kopriva 2002, Dahl 2001, Yagi 1996, Taylor 1994, Lampreia 1994, Adams 1971, Kim 2004, Berndt 2004, Tsakraklides 2002, Carroll 2005a, Kim 2007, Kim 2005, Gao 2007, Fritz 2005, Lee 2005, Martin 2005, Sors 2005, Carroll 2005b, Cumming 2007, Koralewska 2008, Meyer 2008, Zheng 2009, Lampreia 1991, Fang 2011, Tong 2014]
- further papers [Kushkevych 2020, Sim 2019]
- Columbia ecotype; Arabidopsis sp. [Rotte 2000]
- DBO1; Burkholderia cepacia, Burkholderia cepacia DBO1 / ATCC 29424 [Bick 2000]
- HTCC1062; Candidatus Pelagibacter ubique, Candidatus Pelagibacter ubique HTCC1062 [Meyer 2008]
- VC-16; archaebacterium, archaebacterium VC-16 [Speich 1988]
- ecotype Columbia-0; Arabidopsis thaliana [Koprivova 2008]
- f. sp. thiosulfatophilum; Prosthecochloris vibrioformis [Khanna 1983]
- gene cysH; Mycobacterium tuberculosis [Cosconati 2008]
- genes aprA and aprB; Candidatus Endoriftia persephone, Candidatus Ruthia magnifica, Candidatus Ruthia magnifica Cm, Chlorobaculum tepidum, Chlorobaculum tepidum TLS, Chlorobium chlorochromatii, Chlorobium chlorochromatii CaD3, Chlorobium phaeobacteroides, Chlorobium phaeobacteroides BS1, Olavius algarvensis, Pelodictyon clathratiforme BU-1 [Meyer 2007]
- strain 8301 (Norway), strain 8307, strain 8380; Desulfovibrio desulfuricans [Skyring 1973]
- strain 8303, strain 8305; Desulfovibrio vulgaris [Skyring 1973]
- strain 8395, strain 8351; Desulfotomaculum nigrificans [Skyring 1973]
- strain ATCC 19364; Megalodesulfovibrio gigas [Chiang 2009]
- strain ATCC 25259, genes aprA and aprB; Thiobacillus denitrificans [Meyer 2007]
- strain DSM 12254; Desulfovibrio aminophilus [Lopez-Cortes 2005]
- subsp. vulgaris, strain DSM 644, gene apsA; Desulfovibrio vulgaris [Ben-Dov 2007]
- var. columbia; Arabidopsis thaliana [Vauclare 2002]
- weak activity; Chromatium sp., Klebsiella aerogenes [Hatefi 1976]
- weak activity; G100A, ATCC27774, API, ATCC 13541, Norway; Desulfovibrio desulfuricans [Odom 1991]
- A8JZB0, A8JZB1 (A8JZB0: aprA fragment; f.sp. thiosulfatophilum, strain DSM 245, gene aprA; A8JZB1: aprB fragment; f.sp. thiosulfatophilum, DSM 245, gene aprB); Chlorobium limicola [Meyer 2007]
- A8JZB6, A8JZB7 (A8JZB6: aprB; gene aprB; A8JZB7: aprA; gene aprA); Chlorobaculum limnaeum [Meyer 2007]
- A8JZB8, A8JZB9 (genes aprA and aprB; A8JZB8: aprB; gene aprB; A8JZB9: aprA; gene aprA); Pelodictyon clathratiforme [Meyer 2007]
- A8JZC0, A8JZC1 (A8JZC0: aprB fragment; gene aprB; A8JZC1: aprA fragment; gene aprA); Thiocapsa roseopersicina [Meyer 2007]
- A8JZC4, A8JZC5 (A8JZC4: aprB fragment; gene aprB; A8JZC5: aprA fragment; gene aprA); Lamprocystis purpurea [Meyer 2007]
- A8JZC6, A8JZC7 (A8JZC6: aprB fragment; gene aprB; A8JZC7: aprA fragment; gene aprA); Thiocystis violascens [Meyer 2007]
- A8JZC8, A8JZC9 (A8JZC8: aprB fragment; gene aprB; A8JZC9: aprA fragment; gene aprA); Thiocystis gelatinosa [Meyer 2007]
- AF_1670 (O28603); Archaeoglobus fulgidus [Fritz 2002a]
- AF_1670 (O28603), AF_1669 (O28604) (O28603: adenylylsulfate reductase, O2860: subunit A adenylylsulfate reductase, subunit B); Archaeoglobus fulgidus [Roth 2000]
- AF_1670 (O28603), AF_1669 (O28604) (subunit A and subunit B); Archaeoglobus fulgidus, Archaeoglobus fulgidus ATCC 49558 [Dos Santos 2014]
- aprA (F6KEW4), aprB (F6KEW3) (large subunit AprA and small subunit AprB); uncultured Desulfoarculaceae bacterium [Basen 2011]
- aprA (Q72DT2) (alpha-subunit AprA); Desulfovibrio vulgaris, Desulfovibrio vulgaris Hildenborough [Krumholz 2013]
- aprA (Q9L768) (ATCC 29577); Desulfovibrio desulfuricans [Meyer 2008]
- aprB (O33996); Allochromatium vinosum [Meyer 2008]
- aprB (O33996), aprA (O33997) (aprB (O33996): aprB; gene aprB; aprA (O33997): aprA; gene aprA); Allochromatium vinosum [Meyer 2007]
- aprB (Q72DT3) (str. Hildenborough); Desulfovibrio vulgaris, Desulfovibrio vulgaris Hildenborough [Meyer 2008]
- apsA (Q59339), apsB (Q59338) (Q59339: alpha-subunit, Q59338: beta-subunit); Archaeoglobus fulgidus [Speich 1994]
- apsr2 (Q9ZP23) (precursor); Brassica juncea [Minglin 2005]
- aspB (Q8KE28); Chlorobaculum tepidum [Meyer 2008]
- B5QSJ0 (Delta1 symbiont); Olavius algarvensis [Meyer 2008]
- B8PS61, DvMF_2892 (B8DS74) (alpha subunit and beta subunit); Desulfovibrio vulgaris, Desulfovibrio vulgaris Miyazaki F [Ogata 2008]
- Dde_1110 (Q313I5) (alpha-subunit AprA); Oleidesulfovibrio alaskensis, Oleidesulfovibrio alaskensis G20 [Krumholz 2013]
- O81350; Ulva intestinalis [Kim 2006, Xiang 2014]
- Q5VLA6, Q5VLA7 (Q5VLA6: alpha-subunit; ATCC 25259; Q5VLA7: beta-subunit; ATCC 25259); Thiobacillus denitrificans [Meyer 2008]
- Sfum_1047 (A0LH39) (beta-subunit); Syntrophobacter fumaroxidans [Meyer 2008]

Reaction and mechanism:
- AMP + sulfite + acceptor = adenylyl sulfate + reduced acceptor (catalysis involves a nucleophilic attack of the N5-atom of reduced FAD on the sulfur atom of the enzyme); Archaeoglobus fulgidus [Fritz 2002a]
- AMP + sulfite + acceptor = adenylyl sulfate + reduced acceptor (mechanism); Desulfovibrio vulgaris, Desulfovibrio desulfuricans, Thiobacillus denitrificans, Archaeoglobus fulgidus [Peck 1972, Fritz 2002b]

Natural substrates and products:
- adenylyl sulfate + cofactor sulfide -> AMP + sulfite + cofactor disulfide; Desulfovibrio vulgaris [Ben-Dov 2007]
- adenylyl sulfate + cofactor sulfide -> AMP + sulfite + cofactor disulfide (APS reductase is a key enzyme of the dissimilatory sulfate-reduction pathway); Thiobacillus denitrificans, Chlorobaculum tepidum, Allochromatium vinosum, Thiocapsa roseopersicina, Lamprocystis purpurea, Thiocystis violascens, Thiocystis gelatinosa, Chlorobium phaeobacteroides, Chlorobium chlorochromatii, Pelodictyon clathratiforme, Olavius algarvensis, Candidatus Endoriftia persephone, Candidatus Ruthia magnifica, Chlorobium limicola, Chlorobaculum limnaeum, Chlorobaculum tepidum TLS, Chlorobium chlorochromatii CaD3, Candidatus Ruthia magnifica Cm, Chlorobium phaeobacteroides BS1, Pelodictyon clathratiforme BU-1 [Meyer 2007]
- adenylyl sulfate + cofactor sulfide -> AMP + sulfite + cofactor disulfide (the enzyme catalyzes the first committed step in bacterial sulfate reduction); Mycobacterium tuberculosis [Cosconati 2008]
- adenylyl sulfate + reduced acceptor -> AMP + sulfite + acceptor; Desulfovibrio vulgaris, Escherichia coli, Megalodesulfovibrio gigas, Archaeoglobus fulgidus, Archaeoglobus fulgidus ATCC 49558 [Hatefi 1976, Bick 2000, Fang 2011, Dos Santos 2014]
- adenylyl sulfate + reduced acceptor -> AMP + sulfite + acceptor (assimilatory sulfate reduction); Bacillus subtilis, Pseudomonas aeruginosa, Pseudomonas putida, Mycobacterium sp., Burkholderia cepacia, Ralstonia pickettii, Rhizobium tropici, Burkholderia cepacia DBO1 / ATCC 29424, Arabidopsis sp. [Bick 2000, Rotte 2000, Kopriva 2002]
- adenylyl sulfate + reduced acceptor -> AMP + sulfite + acceptor (constitutive enzyme participates in oxidation of sulfite via the adenylyl sulfate pathway, that yields ATP through substrate-level phosphorylation); Allochromatium vinosum [Sanchez 2001]
- adenylyl sulfate + reduced acceptor -> AMP + sulfite + acceptor (enzyme is involved in dissimilatory sulfate reduction); Desulfovibrio desulfuricans, Desulfovibrio sp., Desulfovibrio vulgaris, Megalodesulfovibrio gigas, Desulfocurvibacter africanus, Desulforamulus ruminis, Desulfotomaculum nigrificans, Maridesulfovibrio salexigens, Desulfosporosinus orientis [Skyring 1973]
- adenylyl sulfate + reduced acceptor -> AMP + sulfite + acceptor (enzyme is involved in vectorial electron transport of cells grown on hydrogen plus sulfate as the sole energy source); Desulfovibrio vulgaris, Desulfovibrio vulgaris Marburg / DSM 2119 [Badziong 1980]
- adenylyl sulfate + reduced acceptor -> AMP + sulfite + acceptor (enzyme reduces adenylyl sulfate that is formed during dissimilatory reduction of sulfate); Escherichia coli, Klebsiella aerogenes, Thiobacillus thioparus, Chromatium sp., Desulfovibrio desulfuricans, Thiobacillus denitrificans, Acidithiobacillus thiooxidans, Desulfotomaculum nigrificans [Hatefi 1976]
- adenylyl sulfate + reduced acceptor -> AMP + sulfite + acceptor (key enzyme of assimilatory sulfate reduction); Lemna minor [Suter 2000]
- adenylyl sulfate + reduced acceptor -> AMP + sulfite + acceptor (key enzyme of the dissimilatory sulfate respiration); Archaeoglobus fulgidus [Lampreia 1991]
- adenylyl sulfate + reduced acceptor -> AMP + sulfite + acceptor (key step in sulfur cycle); Desulfovibrio desulfuricans, Thiobacillus denitrificans, Desulfovibrio vulgaris, Archaeoglobus fulgidus, Desulfovibrio vulgaris Hildenborough [Fritz 2002b]
- adenylyl sulfate + reduced acceptor -> AMP + sulfite + acceptor (the enzyme catalyzes the first reductive step in the microbial sulfate reduction pathway); Desulfovibrio vulgaris, Desulfovibrio vulgaris Miyazaki [Sim 2019]
- adenylyl sulfate + reduced acceptor -> AMP + sulfite + acceptor (the enzyme is preferably required during the most rapid phase of growth); Allochromatium vinosum, Allochromatium vinosum D [Schwenn 1979]

Substrates and products:
- adenosine 5'-phosphosulfate sulfotransferase and adenosine 5'-phosphosulfate reductase are identical enzymes; Lemna minor [Suter 2000]
- full-length AprBA sequences from 20 phylogenetically distinct sulfate-reducing prokaryotes and sulfuroxidizing bacteria species are used for homology modeling. Based on the comparative models, there are no significant structural differences between dissimilatory APS reductases from sulfate-reducing prokaryotes and sulfur-oxidizing bacteria. This might be indicative for a similar catalytic process of APS reduction/sulfite oxidation; Pyrobaculum aerophilum, Thermodesulfobacterium commune, Thermodesulfovibrio yellowstonii, Desulfotalea psychrophila, Allochromatium vinosum, Desulfovibrio vulgaris, Desulfovibrio desulfuricans, Desulfobulbus sp., Olavius algarvensis, Syntrophobacter fumaroxidans, Desulforamulus reducens, Thiobacillus denitrificans, Caldivirga maquilingensis, Chlorobaculum tepidum, Candidatus Pelagibacter ubique, Candidatus Pelagibacter ubique HTCC1062, Desulforamulus reducens MI-1, Desulfovibrio vulgaris Hildenborough, Desulfobulbus sp. MLMS-1 [Meyer 2008]
- 5'-adenylylsulfate + dithioerythritol -> adenosine 5'-monophosphate + sulfite + oxidized dithioerythritol; Brassica oleracea [Koralewska 2008]
- 5'-adenylylsulfate + dithiothreitol -> adenosine 5'-monophosphate + sulfite + oxidized dithiothreitol; Ulva intestinalis [Kim 2007]
- 5'-adenylylsulfate + dithiothreitol => adenosine 5'-monophosphate + sulfite + oxidized dithiothreitol; Ulva intestinalis [Kim 2006]
- adenylyl sulfate + cofactor sulfide -> AMP + sulfite + cofactor disulfide; Thiobacillus denitrificans, Chlorobaculum tepidum, Allochromatium vinosum, Thiocapsa roseopersicina, Lamprocystis purpurea, Thiocystis violascens, Thiocystis gelatinosa, Chlorobium phaeobacteroides, Chlorobium chlorochromatii, Pelodictyon clathratiforme, Olavius algarvensis, Candidatus Endoriftia persephone, Candidatus Ruthia magnifica, Chlorobium limicola, Chlorobaculum limnaeum, Chlorobaculum tepidum TLS, Chlorobium chlorochromatii CaD3, Candidatus Ruthia magnifica Cm, Chlorobium phaeobacteroides BS1, Pelodictyon clathratiforme BU-1 [Meyer 2007]
- adenylyl sulfate + cofactor sulfide -> AMP + sulfite + cofactor disulfide (conserved and semiconserved residues participate in four main-chain hydrogen bonds with adenine and the ribose O2'-hydroxyl, interaction between the phosphosulfate and APSR occurs via strictly conserved residues K144, R242, and R245, the phosphosulfate is also positioned opposite an [4Fe-4S] cofactor and Cys140. However, the substrate is not in direct contact with the [4Fe-4S] cluster, overview); Mycobacterium tuberculosis [Cosconati 2008]
- adenylyl sulfate + dithioerythritol -> AMP + sulfite + ?; Catharanthus roseus, Lemna minor, Pseudomonas aeruginosa, Arabidopsis thaliana [Prior 1999, Kopriva 2001, Kopriva 2002, Vauclare 2002]
- adenylyl sulfate + dithioerythritol -> AMP + sulfite + oxidized dithioerythritol; Arabidopsis thaliana [Koprivova 2008]
- adenylyl sulfate + dithionite -> AMP + sulfite + ?; Megalodesulfovibrio gigas, Archaeoglobus fulgidus [Lampreia 1990, Fritz 2002b]
- adenylyl sulfate + dithiothreitol -> AMP + sulfite + ?; Arabidopsis thaliana [Setya 1996]
- adenylyl sulfate + ferrocytochrome c3 -> AMP + sulfite + ferricytochrome; Desulfovibrio vulgaris, Desulfovibrio vulgaris Miyazaki [Yagi 1996]
- adenylyl sulfate + GSH -> AMP + sulfite + GSSG; Catharanthus roseus, Ulva intestinalis, Lemna minor [Prior 1999, Gao 2000, Suter 2000]
- adenylyl sulfate + reduced acceptor -> AMP + sulfite + acceptor; Maridesulfovibrio salexigens, Archaeoglobus fulgidus, Desulfovibrio vulgaris, Desulfovibrio vulgaris Miyazaki F, Acidithiobacillus ferrooxidans [Lampreia 1994, Fritz 2005, Ogata 2008, Zheng 2009, Lampreia 1991]
- adenylyl sulfate + reduced acceptor <=> AMP + sulfite + acceptor; Archaeoglobus fulgidus [Fritz 2002a]
- adenylyl sulfate + reduced glutaredoxin 1 -> AMP + sulfite + oxidized glutaredoxin 1 (can use 3'-phosphoadenylyl sulfate as sulfate donor); Bacillus subtilis [Berndt 2004]
- adenylyl sulfate + reduced methyl viologen -> AMP + sulfite + methyl viologen; Escherichia coli, Klebsiella aerogenes, Thiobacillus thioparus, Chromatium sp., Desulfovibrio desulfuricans, Thiobacillus denitrificans, Desulfovibrio vulgaris, Acidithiobacillus thiooxidans, Desulfotomaculum nigrificans, Megalodesulfovibrio gigas, Archaeoglobus fulgidus, Desulfovibrio vulgaris Hildenborough [Hatefi 1976, Lampreia 1990, Bramlett 1975, Peck 1972, Fritz 2002b]
- adenylyl sulfate + reduced riboflavin <=> AMP + sulfite + oxidized riboflavin; Desulfovibrio vulgaris, Desulfovibrio vulgaris Miyazaki [Yagi 1996]
- adenylyl sulfate + reduced thioredoxin -> AMP + sulfite + oxidized thioredoxin; Pseudomonas aeruginosa, Mycobacterium tuberculosis [Kim 2004, Carroll 2005a, Gao 2007, Carroll 2005b]
- adenylyl sulfate + reduced thioredoxin 1 -> AMP + sulfite + oxidized thioredoxin 1; Pseudomonas aeruginosa [Tsakraklides 2002]
- adenylyl sulfate + reduced thioredoxin 1 -> AMP + sulfite + oxidized thioredoxin 1 (can use 3'-phosphoadenylyl sulfate as sulfate donor); Bacillus subtilis [Berndt 2004]
- adenylylsulfate + thioredoxin -> AMP + sulfite + ?; Pseudomonas aeruginosa [Bick 2000, Kim 2005]
- ADP + sulfite + ferricyanide -> ? + ferrocyanide; Desulfobulbus propionicus [Stille 1984]
- ADP + sulfite + ferricyanide -> ? + ferrocyanide (50% of the activity with AMP); Archaeoglobus fulgidus [Dahl 2001]
- AMP + sulfite + [Fe(CN)6]3- -> adenylyl sulfate + [Fe(CN)6]4-; uncultured Desulfoarculaceae bacterium [Basen 2011]
- AMP + sulfite + acceptor -> adenylyl sulfate + reduced acceptor; Archaeoglobus fulgidus [Speich 1994]
- AMP + sulfite + acceptor <=> adenylyl sulfate + reduced acceptor; Archaeoglobus fulgidus [Fritz 2002a]
- AMP + sulfite + cytochrome c -> adenylyl sulfate + ?; Thiobacillus thioparus, Desulfovibrio vulgaris, Thiocapsa roseopersicina [Hatefi 1976, Stille 1984, Adachi 1977, Bramlett 1975, Trueper 1971, Taylor 1994]
- AMP + sulfite + cytochrome c -> adenylyl sulfate + ? (no activity with cytochrome c); Archaeoglobus fulgidus [Dahl 2001]
- AMP + sulfite + cytochrome c -> adenylyl sulfate + ? (reaction with horse heart cytochrome c, no activity with cytochrome c from Candida krusei); Desulfobulbus propionicus [Stille 1984]
- AMP + sulfite + ferricyanide -> 5'-adenylyl sulfate + ?; Desulfovibrio desulfuricans, Desulfovibrio vulgaris, Desulfovibrio piger, Desulfovibrio sp. 10, Desulfovibrio sp. TC2, Desulfotomaculum sp. TC3, Desulfomicrobium sp. TC4, Desulfomicrobium orale, Desulfovibrio piger Vib-7, Desulfomicrobium orale Rod-9, Desulfovibrio desulfuricans DSM 642, Desulfovibrio vulgaris DSM 644 [Kushkevych 2020]
- AMP + sulfite + ferricyanide -> adenylyl sulfate + ferrocyanide; Thiobacillus thioparus, Desulfovibrio desulfuricans, Thiobacillus denitrificans, Desulfovibrio vulgaris, Thiocapsa roseopersicina, Megalodesulfovibrio gigas, archaebacterium, archaebacterium VC-16, Desulfobulbus propionicus, Prosthecochloris vibrioformis, Chlorobium limicola, Archaeoglobus fulgidus, Desulfovibrio vulgaris Hildenborough [Hatefi 1976, Odom 1991, Lampreia 1990, Taylor 1989, Speich 1988, Stille 1984, Khanna 1983, Adachi 1977, Kirchhoff 1974, Peck 1972, Trueper 1971, Fritz 2002b, Dahl 2001, Taylor 1994, Adams 1971, Chiang 2009, Roth 2000]
- ATP + sulfite + ferricyanide -> ? + ferrocyanide (12.8% of the activity with AMP); Desulfobulbus propionicus [Stille 1984]
- ATP + sulfite + ferricyanide -> ? + ferrocyanide (24% of the activity with AMP); archaebacterium, archaebacterium VC-16, Archaeoglobus fulgidus [Speich 1988, Dahl 2001]

References:
[Hatefi 1976] Hatefi, Y.; Stiggall, D.L. Metal-containing flavoprotein dehydrogenases (1976), The Enzymes, 3rd Ed. (Boyer, P. D. , ed. ), 13, 175-297.
[Setya 1996] Setya, A.; Murillo, M.; Leustek, T. Sulfate reduction in higher plants: Molecular evidence for a novel 5'-adenylylsulfate reductase (1996), Proc. Natl. Acad. Sci. USA, 93, 13383-13388.
[Prior 1999] Prior, A.; Uhrig, J.F.; Heins, L.; Wiesmann, A.; Lillig, C.H.; Stoltze, C.; Soll, J.; Schwenn, J.D. Structural and kinetic properties of adenylyl sulfate reductase from Catharanthus roseus cell cultures (1999), Biochim. Biophys. Acta, 1430, 25-38.
[Gao 2000] Gao, Y.; Schofield, O.M.E.; Leustek, T. Characterization of sulfate assimilation in marine algae focusing on the enzyme 5'-adenylylsulfate reductase (2000), Plant Physiol., 123, 1087-1096.
[Suter 2000] Suter, M.; von Ballmoos, P.; Kopriva, S.; Op den Camp, R.; Schaller, J.; Kuhlemeier, C.; Schurmann, P.; Brunold, C. Adenosine 5'-phosphosulfate sulfotransferase and adenosine 5'-phosphosulfate reductase are identical enzymes (2000), J. Biol. Chem., 275, 930-936.
[Odom 1991] Odom, J.M.; Jessie, K.; Knodel, E.; Emptage, M. Immunological cross-reactivities of adenosine-5'-phosphate reductases from sulfate-reducing and sulfide-oxidizing bacteria (1991), Appl. Environ. Microbiol., 57, 727-733.
[Lampreia 1990] Lampreia, J.; Moura, I.; Teixeira, M.; Peck, H.D.; LeGall, J.; Huynh, B.H.; Moura, J.J.G. The active centers of adenylylsulfate reductase from Desulfovibrio gigas. Characterization and spectroscopic studies (1990), Eur. J. Biochem., 188, 653-664.
[Taylor 1989] Taylor, B.F. Thermotolerance of adenylsulfate reductase from Thiobacillus denitrificans (1989), FEMS Microbiol. Lett., 59, 351-354.
[Kremer 1988] Kremer, D.R.; Veenhuis, M.; Fauque, G.; Peck, H.D.; LeGall, J.; Lampreia, J.; Moura, J.J.G.; Hansen, T.A. Immunocytochemical localization of APS reductase and bisulfite reductase in three Desulfovibrio species (1988), Arch. Microbiol., 150, 296-301.
[Speich 1988] Speich, N.; Trueper, H.G. Adenylylsulphate reductase in a dissimilatory sulphate-reducing archaebacterium (1988), J. Gen. Microbiol., 134, 1419-1425.
[Stille 1984] Stille, W.; Trueper, H.G. Adenylylsulfate reductase in some new sulfate-reducing bacteria (1984), Arch. Microbiol., 137, 145-150.
[Khanna 1983] Khanna, S.; Nicholas, D.J.D. Substrate phosphorylation in Chlorobium vibrioforme f. sp. thiosulfatophilum (1983), J. Gen. Microbiol., 129, 1365-1370.
[Fritz 2002a] Fritz, G.; Roth, A.; Schiffer, A.; Buchert, T.; Bourenkov, G.; Bartunik, H.D.; Huber, H.; Stetter, K.O.; Kroneck, P.M.H.; Ermler, U. Structure of adenylylsulfate reductase from the hyperthermophilic Archaeoglobus fulgidus at 1.6-A resolution (2002), Proc. Natl. Acad. Sci. USA, 99, 1836-1841.
[Odom 1981] Odom, J.M.; Peck, H.D. Localization of dehydrogenases, reductases, and electron transfer components in the sulfate-reducing bacterium Desulfovibrio gigas (1981), J. Bacteriol., 147, 161-169.
[Badziong 1980] Badziong, W.; Thauer, R.K. Vectorial electron transport in Desulfovibrio vulgaris (Marburg) growing on hydrogen plus sulfate as sole energy source (1980), Arch. Microbiol., 125, 167-174.
[Schwenn 1979] Schwenn, J.D.; Biere, M. APS-reductase activity in the chromophores of Chromatium vinosum strain D (1979), FEMS Microbiol. Lett., 6, 19-22.
[Adachi 1977] Adachi, K.; Suzuki, I. A study on the reaction mechanism of adenosine 5'-phosphosulfate reductase from Thiobacillus thioparus, an iron-sulfur flavoprotein (1977), Can. J. Microbiol., 55, 91-98.
[Kobayashi 1975] Kobayashi, K.; Morisawa, Y.; Ishituka, T.; Ishimoto, M. Biochemical studies on sulfate-reducing bacteria. XIV. Enzyme levels of adenylylsulfate reductase, inorganic pyrophosphatase, sulfite reductase, hydrogenase, and adenosine triphosphatase in cells grown on sulfate, sulfite, and thiosulfate (1975), J. Biochem., 78, 1079-1085.
[Bramlett 1975] Bramlett, R.N.; Peck, H.D. Some physical and kinetic properties of adenylyl sulfate reductase from Desulfovibrio vulgaris (1975), J. Biol. Chem., 250, 2979-2986.
[Kirchhoff 1974] Kirchhoff, J.; Trueper, H.G. Adenylylsulfate reductase of Chlorobium limicola (1974), Arch. Microbiol., 100, 115-120.
[Skyring 1973] Skyring, G.W.; Trudinger, P.A. A comparison of the electrophoretic properties of the ATP-sulfurylases, APS-reductases, and sulfite reductases from cultures of dissimilatory sulfate-reducing bacteria (1973), Can. J. Microbiol., 19, 375-380.
[Peck 1972] Peck, H.D.; Bramlett, R.; DerVartanian, D.V. On the mechanism of adenylyl sulfate reductase for the sulfate-reducing bacterium , Desulfovibrio vulgaris (1972), Z. Naturforsch. B, 27, 1084-1086.
[Trueper 1971] Trueper, H.G.; Rogers, L.A. Purification and properties of adenylyl sulfate reductase from phototrophic sulfur bacterium, Thiocapsa roseopersicina (1971), J. Bacteriol., 108, 1112-1121.
[Fritz 2000] Fritz, G.; Buchert, T.; Huber, H.; Stetter, K.O.; Kroneck, P.M.H. Adenylylsulfate reductases from archaea and bacteria are 1:1 alphabeta-heterodimeric iron-sulfur flavoenzymes - high similarity of molecular properties emphasizes their central role in sulfur metabolism (2000), FEBS Lett., 473, 63-66.
[Sanchez 2001] Sanchez, O.; Ferrera, I.; Dahl, C.; Mas, J. In vivo role of adenosine-5'-phosphosulfate reductase in the purple sulfur bacterium Allochromatium vinosum (2001), Arch. Microbiol., 176, 301-305.
[Bick 2000] Bick, J.A.; Dennis, J.J.; Zylstra, G.J.; Nowack, J.; Leustek, T. Identification of a new class of 5'-adenylylsulfate (APS) reductases from sulfate-assimilating bacteria (2000), J. Bacteriol., 182, 135-142.
[Kopriva 2001] Kopriva, S.; Buchert, T.; Fritz, G.; Suter, M.; Weber, M.; Benda, R.; Schaller, J.; Feller, U.; Schurmann, P.; Schunemann, V.; Trautwein, A.X.; Kroneck, P.M.; Brunold, C. Plant adenosine 5'-phosphosulfate reductase is a novel iron-sulfur protein (2001), J. Biol. Chem., 276, 42881-42886.
[Rotte 2000] Rotte, C.; Leustek, T. Differential subcellular localization and expression of ATP sulfurylase and 5'-adenylylsulfate reductase during ontogenesis of Arabidopsis leaves indicates that cytosolic and plastid forms of ATP sulfurylase may have specialized functions (2000), Plant Physiol., 124, 715-724.
[Fritz 2002b] Fritz, G.; Buchert, T.; Kroneck, P.M.H. The function of the [4Fe-4S] clusters and FAD in bacterial and archaeal adenylylsulfate reductases: evidence for flavin-catalyzed reduction of adenosine 5'-phosphosulfate (2002), J. Biol. Chem., 277, 26066-26073.
[Kopriva 2002] Kopriva, S.; Buchert, T.; Fritz, G.; Suter, M.; Benda, R.; Schunemann, V.; Koprivova, A.; Schurmann, P.; Trautwein, A.X.; Kroneck, P.M.H.; Brunold, C. The presence of an iron-sulfur cluster in adenosine 5'-phosphosulfate reductase separates organisms utilizing adenosine 5'-phosphosulfate and phosphoadenosine 5'-phosphosulfate for sulfate assimilation (2002), J. Biol. Chem., 277, 21786-21791.
[Dahl 2001] Dahl, C.; Truper, H.G. Sulfite reductase and APS reductase from Archaeoglobus fulgidus (2001), Methods Enzymol., 331, 427-441.
[Yagi 1996] Yagi, T.; Ogata, M. Catalytic properties of adenylylsulfate reductase from Desulfovibrio vulgaris Miyazaki (1996), Biochimie, 78, 838-846.
[Taylor 1994] Taylor, B.F. Adenylylsulfate reductases from thiobacilli (1994), Methods Enzymol., 243, 393-400.
[Lampreia 1994] Lampreia, J.; Pereira, A.S.; Moura, J.J.G. Adenylylsulfate reductases from sulfate-reducing bacteria (1994), Methods Enzymol., 243, 241-260.
[Adams 1971] Adams, C.A.; Warnes, G.M.; Nicholas, D.J.D. Preparation of labeled adensosine 5'-phosphosulfate using APS reductase from Thiobacillus denitrificans (1971), Anal. Biochem., 42, 207-213.
[Kim 2004] Kim, S.K.; Rahman, A.; Bick, J.A.; Conover, R.C.; Johnson, M.K.; Mason, J.T.; Hirasawa, M.; Leustek, T.; Knaff, D.B. Properties of the cysteine residues and iron-sulfur cluster of the assimilatory 5'-adenylyl sulfate reductase from Pseudomonas aeruginosa (2004), Biochemistry, 43, 13478-13486.
[Berndt 2004] Berndt, C.; Lillig, C.H.; Wollenberg, M.; Bill, E.; Mansilla, M.C.; de Mendoza, D.; Seidler, A.; Schwenn, J.D. Characterization and reconstitution of a 4Fe-4S adenylyl sulfate/phosphoadenylyl sulfate reductase from Bacillus subtilis (2004), J. Biol. Chem., 279, 7850-7855.
[Vauclare 2002] Vauclare, P.; Kopriva, S.; Fell, D.; Suter, M.; Sticher, L.; von Ballmoos, P.; Krahenbuhl, U.; den Camp, R.O.; Brunold, C. Flux control of sulphate assimilation in Arabidopsis thaliana: adenosine 5'-phosphosulphate reductase is more susceptible than ATP sulphurylase to negative control by thiols (2002), Plant J., 31, 729-740.
[Tsakraklides 2002] Tsakraklides, G.; Martin, M.; Chalam, R.; Tarczynski, M.C.; Schmidt, A.; Leustek, T. Sulfate reduction is increased in transgenic Arabidopsis thaliana expressing 5'-adenylylsulfate reductase from Pseudomonas aeruginosa (2002), Plant J., 32, 879-889.
[Carroll 2005a] Carroll, K.S.; Gao, H.; Chen, H.; Leary, J.A.; Bertozzi, C.R. Investigation of the iron-sulfur cluster in Mycobacterium tuberculosis APS reductase: implications for substrate binding and catalysis (2005), Biochemistry, 44, 14647-14657.
[Kim 2006] Kim, S.K.; Rahman, A.; Conover, R.C.; Johnson, M.K.; Mason, J.T.; Gomes, V.; Hirasawa, M.; Moore, M.L.; Leustek, T.; Knaff, D.B. Properties of the cysteine residues and the iron-sulfur cluster of the assimilatory 5-adenylyl sulfate reductase from Enteromorpha intestinalis (2006), Biochemistry, 45, 5010-5018.
[Kim 2007] Kim, S.K.; Gomes, V.; Gao, Y.; Chandramouli, K.; Johnson, M.K.; Knaff, D.B.; Leustek, T. The two-domain structure of 5-adenylylsulfate (APS) reductase from Enteromorpha intestinalis is a requirement for efficient APS reductase activity (2007), Biochemistry, 46, 591-601.
[Kim 2005] Kim, S.; Rahman, A.; Mason, J.T.; Hirasawa, M.; Conover, R.C.; Johnson, M.K.; Miginiac-Maslow, M.; Keryer, E.; Knaff, D.B.; Leustek, T. The interaction of 5-adenylylsulfate reductase from Pseudomonas aeruginosa with its substrates (2005), Biochim. Biophys. Acta, 1710, 103-112.
[Lopez-Cortes 2005] Lopez-Cortes, A.; Bursakov, S.; Figueiredo, A.; Thapper, A.E.; Todorovic, S.; Moura, J.J.; Ollivier, B.; Moura, I.; Fauque, G. Purification and preliminary characterization of tetraheme cytochrome c3 and adenylylsulfate reductase from the peptidolytic sulfate-reducing bacterium Desulfovibrio aminophilus DSM 12254 (2005), Bioinorg. Chem. Appl., 3, 81-91.
[Minglin 2005] Minglin, L.; Yuxiu, Z.; Tuanyao, C. Identification of genes up-regulated in response to Cd exposure in Brassica juncea L (2005), Gene, 363, 151-158.
[Gao 2007] Gao, H.; Leary, J.; Carroll, K.S.; Bertozzi, C.R.; Chen, H. Noncovalent Complexes of APS Reductase from M. tuberculosis: Delineating a Mechanistic Model Using ESI-FTICR MS (2007), J. Am. Soc. Mass Spectrom., 18, 167-178.
[Fritz 2005] Fritz, G.; Einsle, O.; Rudolf, M.; Schiffer, A.; Kroneck, P.M. Key bacterial multi-centered metal enzymes involved in nitrate and sulfate respiration (2005), J. Mol. Microbiol. Biotechnol., 10, 223-233.
[Lee 2005] Lee, S. Cysteine does not repress adenosine-5-phosphosulfate reductase through its conversion to either sulfate or glutathione (2005), J. Plant Biol., 48, 57-63.
[Martin 2005] Martin, M.N.; Tarczynski, M.C.; Shen, B.; Leustek, T. The role of 5-adenylylsulfate reductase in controlling sulfate reduction in plants (2005), Photosynth. Res., 86, 309-323.
[Sors 2005] Sors, T.G.; Ellis, D.R.; Na, G.N.; Lahner, B.; Lee, S.; Leustek, T.; Pickering, I.J.; Salt, D.E. Analysis of sulfur and selenium assimilation in Astragalus plants with varying capacities to accumulate selenium (2005), Plant J., 42, 785-797.
[Carroll 2005b] Carroll, K.S.; Gao, H.; Chen, H.; Stout, C.D.; Leary, J.A.; Bertozzi, C.R. A conserved mechanism for sulfonucleotide reduction (2005), PLoS Biol., 3, 1418-1435.
[Cumming 2007] Cumming, M.; Leung, S.; McCallum, J.; McManus, M.T. Complex formation between recombinant ATP sulfurylase and APS reductase of Allium cepa (L.) (2007), FEBS Lett., 581, 4139-4147.
[Koralewska 2008] Koralewska, A.; Buchner, P.; Stuiver, C.E.; Posthumus, F.S.; Kopriva, S.; Hawkesford, M.J.; De Kok, L.J. Expression and activity of sulfate transporters and APS reductase in curly kale in response to sulfate deprivation and re-supply (2008), J. Plant Physiol., 166, 168-179.
[Meyer 2008] Meyer, B.; Kuever, J. Homology modeling of dissimilatory APS reductases (AprBA) of sulfur-oxidizing and sulfate-reducing prokaryotes (2008), PLoS ONE, 3, e1514.
[Cosconati 2008] Cosconati, S.; Hong, J.A.; Novellino, E.; Carroll, K.S.; Goodsell, D.S.; Olson, A.J. Structure-based virtual screening and biological evaluation of Mycobacterium tuberculosis adenosine 5'-phosphosulfate reductase inhibitors (2008), J. Med. Chem., 51, 6627-6630.
[Ben-Dov 2007] Ben-Dov, E.; Brenner, A.; Kushmaro, A. Quantification of sulfate-reducing bacteria in industrial wastewater, by real-time polymerase chain reaction (PCR) using dsrA and apsA genes (2007), Microb. Ecol., 54, 439-451.
[Meyer 2007] Meyer, B.; Kuever, J. Molecular analysis of the distribution and phylogeny of dissimilatory adenosine-5-phosphosulfate reductase-encoding genes (aprBA) among sulfur-oxidizing prokaryotes (2007), Microbiology, 153, 3478-3498.
[Koprivova 2008] Koprivova, A.; North, K.A.; Kopriva, S. Complex signaling network in regulation of adenosine 5-phosphosulfate reductase by salt stress in Arabidopsis roots (2008), Plant Physiol., 146, 1408-1420.
[Ogata 2008] Ogata, H.; Goenka Agrawal, A.; Kaur, A.P.; Goddard, R.; Gaertner, W.; Lubitz, W. Purification, crystallization and preliminary X-ray analysis of adenylylsulfate reductase from Desulfovibrio vulgaris Miyazaki F (2008), Acta Crystallogr. Sect. F, 64, 1010-1012.
[Zheng 2009] Zheng, C.; Zhang, Y.; Liu, Y.; Wu, A.; Xia, L.; Zeng, J.; Liu, J.; Qiu, G. Characterization and reconstitute of a [Fe4S4] adenosine 5-phosphosulfate reductase from Acidithiobacillus ferrooxidans (2009), Curr. Microbiol., 58, 586-592.
[Chiang 2009] Chiang, Y.L.; Hsieh, Y.C.; Fang, J.Y.; Liu, E.H.; Huang, Y.C.; Chuankhayan, P.; Jeyaraman, J.; Liu, M.Y.; Chan, S.I.; Chen, C.J. Crystal structure of adenylylsulfate reductase from Desulfovibrio gigas suggests a potential self-regulation mechanism involving the C-terminus of the beta-subunit (2009), J. Bacteriol., 191, 7597-7608.
[Roth 2000] Roth, A.; Fritz, G.; Buechert, T.; Huber, H.; Stetter, K.O.; Ermler, U.; Kroneck, P.M. Crystallization and preliminary X-ray analysis of adenylylsulfate reductase from Archaeoglobus fulgidus (2000), Acta Crystallogr. Sect. D, 56, 1673-1675.
[Lampreia 1991] Lampreia, J.; Fauque, G.; Speich, N.; Dahl, C.; Moura, I.; Trueper, H.G.; Moura, J.J. Spectroscopic studies on APS reductase isolated from the hyperthermophilic sulfate-reducing archaebacterium Archaeglobus fulgidus (1991), Biochem. Biophys. Res. Commun., 181, 342-347.
[Speich 1994] Speich, N.; Dahl, C.; Heisig, P.; Klein, A.; Lottspeich, F.; Stetter, K.O.; Trueper, H.G. Adenylylsulphate reductase from the sulphate-reducing archaeon Archaeoglobus fulgidus: cloning and characterization of the genes and comparison of the enzyme with other iron-sulphur flavoproteins (1994), Microbiology, 140, 1273-1284.
[Fang 2011] Fang, J.; Chiang, Y.; Hsieh, Y.; Wang, V.; Huang, Y.; Chuankhayan, P.; Yang, M.; Liu, M.; Chan, S.; Chen, C. Crystallization of adenylylsulfate reductase from Desulfovibrio gigas: A strategy based on controlled protein oligomerization (2011), Cryst. Growth Des., 11, 2127-2134.
[Basen 2011] Basen, M.; Krueger, M.; Milucka, J.; Kuever, J.; Kahnt, J.; Grundmann, O.; Meyerdierks, A.; Widdel, F.; Shima, S. Bacterial enzymes for dissimilatory sulfate reduction in a marine microbial mat (Black Sea) mediating anaerobic oxidation of methane (2011), Environ. Microbiol., 13, 1370-1379.
[Dos Santos 2014] Dos Santos, E.S.; de Souza, L.C.; de Assis, P.N.; Almeida, P.F.; Ramos-de-Souza, E. Novel potential inhibitors for adenylylsulfate reductase to control souring of water in oil industries (2014), J. Biomol. Struct. Dyn., 32, 1780-1792.
[Xiang 2014] Xiang, X.; Pan, G.; Rong, T.; Zheng, Z.L.; Leustek, T. A luciferase-based method for assay of 5-adenylylsulfate reductase (2014), Anal. Biochem., 460, 22-28 .
[Krumholz 2013] Krumholz, L.R.; Wang, L.; Beck, D.A.; Wang, T.; Hackett, M.; Mooney, B.; Juba, T.R.; McInerney, M.J.; Meyer, B.; Wall, J.D.; Stahl, D.A. Membrane protein complex of APS reductase and Qmo is present in Desulfovibrio vulgaris and Desulfovibrio alaskensis (2013), Microbiology, 159, 2162-2168 .
[Tong 2014] Tong, Z.; Xie, C.; Ma, L.; Liu, L.; Jin, Y.; Dong, J.; Wang, T. Co-expression of bacterial aspartate kinase and adenylylsulfate reductase genes substantially increases sulfur amino acid levels in transgenic alfalfa (Medicago sativa L.) (2014), PLoS ONE, 9, e88310 .
[Kushkevych 2020] Kushkevych, I.; Abdulina, D.; Kovac, J.; Dordevic, D.; Vitezova, M.; Iutynska, G.; Rittmann, S.K.R. Adenosine-5'-phosphosulfate- and sulfite reductases activities of sulfate-reducing bacteria from various environments (2020), Biomolecules, 10, 1-15 .
[Sim 2019] Sim, M.S.; Ogata, H.; Lubitz, W.; Adkins, J.F.; Sessions, A.L.; Orphan, V.J.; McGlynn, S.E. Role of APS reductase in biogeochemical sulfur isotope fractionation (2019), Nat. Commun., 10, 44 .